Automatic matches of the figure's words to Homo sapiens gene names (unchecked): CDK20, CDK10, E2F2, CDKL2, CDK1, E2F1, CDK11B, E2F3, CDK19, E2F5, CDK7, CDK8, E2F4, CDK11A, E2F7, E2F6, CDK13, CDKL4, CDKL3, CDK6, CDK18, CDK2, CDK5, CDKL5, TP53, CDK9, DDR1, E2F8, CDK3, CDK4, CDKL1, CDK15, CDK16, BBC3, DDR2, CDK14, CDK12, CDK17

Caption: Influence of cellular context on the outcome of E2F depletion. Tumor cells commonly exhibit disruption of the pRB pathway, which deregulates E2F function. Loss of E2F activity in tumor cells by treatment with inhibitor molecules (INHIB) prevents tumor growth. In contrast, loss of E2f activity by targeted inactivation (E2f1−/−/E2f2−/− DKO) within a non-tumoral cell elicits a DNA damage response (DDR) and genomic instability. Consequently, this abnormal condition leads to apoptosis or senescence in a p53-functional context, but is oncogenic in a p53-deficient context (E2f1−/−/E2f2−/−/p53−/− TKO).
Paper: The stress of coping with E2F loss. Ainhoa Iglesias-Ara, et al. Mol Cell Oncol. 2016 Jan;3(1):e1038423. PMC4845195, F1
Pathway figure: Influence of cellular context on the outcome of E2F depletion
